STK32C (serine/threonine kinase 32C)
Signalling relations curated in SPIKE. Organism: Homo sapiens.

- Interacts with: GRB2 (Y2H) [PMID 20936779]; RPRM (Y2H) [PMID 17145710, 17353931]